Ligand: neurounina-1
Type: synthetic organic

Targets:
- Sodium/calcium exchanger 1 (activator, activation; pEC50 8.9; dog; PMID 23066092)
- Sodium/calcium exchanger 2 [Slc8a2] (activator, activation; pEC50 8.8; rat; PMID 23066092)